microRNA: hsa-miR-6892-3p
Species: Mus musculus
Database: miRTarBase
Content: experimentally tested microRNA to target interactions; genes are those of the organism named

Weak evidence from HITS-CLIP聽, PMID 24038734 (2):
- Vav3 (vav guanine nucleotide exchange factor 3)
- Mapk8ip2 (mitogen-activated protein kinase 8 interacting protein 2)
